L-histidine degradation into L-glutamate in Bartonella quintana (strain Toulouse) (Rochalimaea quintana)

Class: Amino-acid degradation

Sub-pathway: N-formimidoyl-L-glutamate from L-histidine
Step 1 of 3: Histidine ammonia-lyase, gene hutH (BQ06730), UniProt Q6FZP9, EC 4.3.1.3
  L-histidine = trans-urocanate + NH4(+) [RHEA:21232]
  Location: Cytoplasm
  Evidence for the pathway: by sequence model
